Ligand: SB 224289
Type: synthetic organic

Targets:
5-HT1B receptor [HTR1B] (antagonist, inverse agonist, selective; pKi 8.2-8.6; human; PMID 9776361, 11040052, 9548813)
5-HT1D receptor [HTR1D] (antagonist; pKi 6.3; human; PMID 9776361, 9548813)
5-HT2A receptor [HTR2A] (antagonist; pKi 5.3; human; PMID 15322733)
5-HT2B receptor [HTR2B] (antagonist; pKi 5.9; human; PMID 15322733)
5-HT2C receptor [HTR2C] (antagonist; pKi 6.2; human; PMID 9776361)
5-HT2C receptor [HTR2C] (antagonist; pKi 5.7; human; PMID 15322733)